diethyl phosphate
Rattus norvegicus, Comparative Toxicogenomics Database, MeSH C034789

Diethyl phosphate results in decreased expression of mRNA:
- Cyp11a1, Hsd11b1, PEPCK1, Scarb1, Star (PMID 35777568)
- Slc16a10, Slc22a6, Sult1b1 (PMID 31835022)

Diethyl phosphate results in increased expression of mRNA:
- Dio1, Dio2, Dio3, Serpina7, Thra, Thrb (PMID 31835022)
- Nr4a1, Nr5a1 (PMID 35777568)

Diethyl phosphate results in decreased expression of protein:
- Cyp11a1, PEPCK1 (PMID 35777568)
- Tshb (PMID 31835022)

Diethyl phosphate results in decreased secretion of protein:
- Gip, Il6, Lep (PMID 34038317)

Diethyl phosphate results in increased expression of protein:
- Nr4a1 (PMID 35777568)

Interactions in context:
- diethyl phosphate results in decreased expression of and results in decreased secretion of POMC protein (PMID 35777568)

Effects on cell and tissue processes:
- diethyl phosphate affects cholesterol metabolic process, in Serum (PMID 31835022)
- [diethyl phosphate affects cholesterol metabolic process] which results in decreased abundance of Cholesterol, in Serum (PMID 31835022)
- [diethyl phosphate affects cholesterol metabolic process] which results in decreased abundance of Cholesterol, LDL, in Serum (PMID 31835022)
- diethyl phosphate results in decreased glucose homeostasis, in Blood (PMID 35777568)
- diethyl phosphate affects insulin metabolic process, in Blood (PMID 35777568)
- diethyl phosphate results in increased negative regulation of corticosterone secretion, in Adrenal Cortex (PMID 35777568)
- diethyl phosphate results in increased negative regulation of corticotropin secretion, in Pituitary Gland (PMID 35777568)
- diethyl phosphate results in increased negative regulation of testosterone secretion, in Blood, Serum (PMID 34038317)
- diethyl phosphate results in increased negative regulation of triglyceride biosynthetic process, in Blood, Serum (PMID 34038317)
- diethyl phosphate results in increased positive regulation of estradiol secretion, in Blood, Serum (PMID 34038317)
- diethyl phosphate affects triglyceride metabolic process, in Serum (PMID 31835022)
- [diethyl phosphate affects triglyceride metabolic process] which results in decreased abundance of Triglycerides, in Serum (PMID 31835022)
